Pathway figure: GAB1 recruitment modes to activated receptors and major GAB1 signaling pathways
Paper: The Role of GAB1 in Cancer. Manuel Jesús Pérez-Baena, et al. Cancers (Basel). 2023 Aug;15(16). PMC10453317, F2
Automatic matches of the figure's words to Homo sapiens gene names (unchecked): GAB1, CRK, GRB2

Caption: GAB1 recruitment modes to activated receptors and major GAB1 signaling pathways. The direct mode of recruitment appears to be exclusive to the c-MET receptor (A), although it can also recruit GAB1 indirectly, like the other tyrosine kinase receptors (B). Physical interaction between GAB1 and CRK, SHP2, and p85 has been described, triggering the activation of the JNK, Ras/MAPK, and PI3K/AKT cell signaling pathways, respectively. ERK positively or negatively regulates GAB1 phosphorylation in a context-dependent manner, while SHP2 negatively regulates it. In addition, in response to HGF, PKC-α and PKC-β1 regulate GAB1 activation in a negative way. Red arrows denote negative regulation
